Relations of Homo sapiens RNA5SP336 in Comparative Toxicogenomics Database, through Pathway Commons

RNA5SP336 is affected by DDT [PMID 25014179].